Regulon: PreQ1 regulon
Species: Bacillus pumilus SAFR-032
Database: RegPrecise 3
Biological process: Queuosine biosynthesis
Effector: Pre-queuosine1
Regulator family: RF00522
Regulog: PreQ1 - Bacillales
Regulator type: RNA regulatory element
Size: 4 genes in 1 operons
Method: comparative genomics reconstruction; positions are relative to the first gene's start codon

Regulated operons:
- queC-queD-queE-queF. Element: CGGGAGAGGTTCTAG... at -203 (score 46.5). Genes: queC (BPUM_1263): Queuosine Biosynthesis QueC ATPase; queD (BPUM_1264): Queuosine biosynthesis QueD, PTPS-I; queE (BPUM_1265): Queuosine Biosynthesis QueE Radical SAM; queF (BPUM_1266): NADPH dependent preQ0 reductase.
